Pathway figure: Integrins regulate stemness in solid tumor: an emerging therapeutic target
Paper: Integrins regulate stemness in solid tumor: an emerging therapeutic target. Jiangling Xiong, et al. J Hematol Oncol. 2021;14:177. PMC8555177, F1

Caption: Integrin structure and integrin signalosome. a Schematic domain structure of a generic integrin. The α subunit contains 8 β-propeller domain repeats, a thigh domain, two calf domains (Calf-1 and Calf-2) and an α-tail domain. Notably, for 9 out of 18 α subunits, there is an I-domain inserted between β propeller domains 2 and 3. The β subunit typically comprises a plexin-semaphorin-integrin (PSI) domain, an I-like domain followed by a β-sandwich hybrid domain, four cysteine-rich integrin epidermal growth factor-like (I-EGF) repeats and a β-tail domain. b Bidirectional integrin signalosome. Integrins exist in different conformational states that determine the receptor affinity for ECM components and other ligands: from a bent-closed (inactive) to an extended closed (active with low affinity) and finally to an extended open conformation (active with high affinity). When binding to ECM proteins, integrins are activated and clustered, and are capable of eliciting downstream signaling and controlling cellular responses to environmental cues (outside-in signaling). Integrins also response to an “inside-out signaling”, whereby Talin binding to the β integrin tail triggers conformational switch to an extended open state and further recruit integrin activating proteins such as Kindlins to activate integrin. The most well-studied hub pathway activated by integrins is focal adhesion kinase (FAK), with subsequent recruitment and activation of the Src family kinase (SFK), which ultimately affects cell behavior via crosstalk with many other signaling effectors. See text for details
